Sleep deprivation in a quantitative physiologically based model of the ascending arousal system (CellML model, repository biosimulations/biosimulations-physiome)

Publication: PMID 18805427

This CellML model replicates the sleep deprivation version of the original Phillips and Robinson 2008 model. It runs in both PCEnv and COR to replicate figure 5 in the paper (using the new nominal values from table one). The units have been checked and they are consistent. Note that the model has to be run for at least 3 cycles for it to stabilse into steady oscillations.
Abstract: A physiologically based quantitative model of the human ascending arousal system is used to study sleep deprivation after being calibrated on a small set of experimentally based criteria. The model includes the sleep-wake switch of mutual inhibition between nuclei which use monoaminergic neuromodulators, and the ventrolateral preoptic area. The system is driven by the circadian rhythm and sleep homeostasis. We use a small number of experimentally derived criteria to calibrate the model for sleep deprivation, then investigate model predictions for other experiments, demonstrating the scope of application. Calibration gives an improved parameter set, in which the form of the homeostatic drive is better constrained, and its weighting relative to the circadian drive is increased. Within the newly constrained parameter ranges, the model predicts repayment of sleep debt consistent with experiment in both quantity and distribution, asymptoting to a maximum repayment for very long deprivations. Recovery is found to depend on circadian phase, and the model predicts that it is most efficient to recover during normal sleeping phases of the circadian cycle, in terms of the amount of recovery sleep required. The form of the homeostatic drive suggests that periods of wake during recovery from sleep deprivation are phases of relative recovery, in the sense that the homeostatic drive continues to converge toward baseline levels. This undermines the concept of sleep debt, and is in agreement with experimentally restricted recovery protocols. Finally, we compare our model to the two-process model, and demonstrate the power of physiologically based modeling by correctly predicting sleep latency times following deprivation from experimental data.
The original paper reference is cited below:
Sleep deprivation in a quantitative physiologically based model of the ascending arousal system, A.J.K. Phillips and P.A. Robinson, 2008, Journal of Theoretical Biology, 255, 413-423. PubMed ID: 18805427

Component v
  values: Vv = -12.5 mV, tau_v = 10 second, v_vm = -2.1 mV second, awake_start = 167.04 hour, awake_end = 240 hour
  Qv = Qmax / (1 + exp((-(Vv - theta)) / sigma))
  d(Vv)/dtime = {0 if time >= awake_start and time < awake_end; otherwise (v_vm * Qm + D - Vv) / (tau_v / 3600)}
Component m
  values: Vm = 0 mV, tau_m = 10 second, v_mv = -1.8 mV second, A = 1.3 mV, awake_start = 160 hour, awake_end = 240 hour
  Qm = Qmax / (1 + exp((-(Vm - theta)) / sigma))
  d(Vm)/dtime = {0 if time >= awake_start and time < awake_end; otherwise (A + v_mv * Qv - Vm) / (tau_m / 3600)}
Component H
  values: H = 15 nM, chi = 45 hour, mu = 4.4 nM second
  d(H)/dtime = (mu * Qm - H) / chi
Component D
  values: c0 = 4.5, alpha = 0 hour, v_vc = -2.9 mV, v_vh = 1 mV per nM
  D = v_vc * C + v_vh * H
  C = c0 + cos(omega * (time - alpha))
  omega = 2 * pi / 24
Component model_parameters
  values: Qmax = 100 per second, theta = 10 mV, sigma = 3 mV